Pathway figure: Model depicting GADD34's role in inhibiting signaling through the integrated stress response pathway
Paper: Feedback Inhibition of the Unfolded Protein Response by GADD34-Mediated Dephosphorylation of eIF2α. Isabel Novoa, et al. J Cell Biol. 2001 May 28;153(5):1011-1022. PMC2174339, F8

Caption: Model depicting GADD34's role in inhibiting signaling through the integrated stress response pathway. GADD34 is induced transcriptionally by the eIF2α kinases PERK and GCN2. It associates with PP1c to reduce levels of eIF2α phosphorylation and feed-back negatively on the pathway. ATF4 is a transcription factor that is activated translationally by eIF2α phosphorylation and plays a role in the transcriptional activation of CHOP in the integrated stress response (). We do not know if it plays a similar role in GADD34 activation and for this reason it is displayed by a shadowed font.
